GMP biosynthesis in Francisella tularensis subsp. tularensis (strain SCHU S4 / Schu 4)

Class: Purine metabolism

Sub-pathway: GMP from XMP (L-Gln route)
Step 1 of 1: GMP synthase [glutamine-hydrolyzing], gene guaA (FTT_1019c), UniProt Q5NG38, EC 6.3.5.2
  XMP + L-glutamine + ATP + H2O = GMP + L-glutamate + AMP + diphosphate + 2 H(+) [RHEA:11680]
  Evidence for the pathway: by sequence model
